Lipopolysaccharide Biosynthesis,  Recycling in Escherichia coli ATCC 8739
Subsystem of iEcolC_1368, a genome-scale metabolic model of Escherichia coli ATCC 8739. It holds 8 reactions and 4 genes.

1. Glucosyltransferase I LPS R1 core synthesis
   R1 glucosyl inner core oligosaccharide lipid A with laurate + UDPglucose -> R1 glucosyl glucosyl inner core oligosaccharide lipid A with laurate + H+ + UDP  (cytosol)
   Genes: EcolC_0086

2. Galactosyltransferase I  LPS R1 core synthesis
   R1 glucosyl glucosyl glucosyl inner core oligosaccharide lipid A + UDPgalactose -> R1 galactosyl glucosyl glucosyl glucosyl inner core oligosaccharide lipid A + H+ + UDP  (cytosol)
   Genes: EcolC_0083

3. Galactosyltransferase II  LPS R1 core synthesis
   R1 galactosyl glucosyl glucosyl glucosyl inner core oligosaccharide lipid A + UDPgalactose -> Core oligosaccharide lipid A + H+ + UDP  (cytosol)
   Genes: EcolC_0085

4. Galactosyltransferase I  LPS R1 core synthesis
   R1 glucosyl glucosyl glucosyl inner core oligosaccharide lipid A with laurate + UDPgalactose -> R1 galactosyl glucosyl glucosyl glucosyl inner core oligosaccharide lipid A with laurate + H+ + UDP  (cytosol)
   Genes: EcolC_0083

5. Galactosyltransferase II  LPS R1 core synthesis
   R1 galactosyl glucosyl glucosyl glucosyl inner core oligosaccharide lipid A with laurate + UDPgalactose -> Core oligosaccharide lipid A with laurate + H+ + UDP  (cytosol)
   Genes: EcolC_0085

6. LPS heptose kinase II  LPS core synthesis
   ATP + Heptosyl phospho heptosyl heptosyl kdo2 lipidA with laurate -> ADP + H+ + R1 inner core oligosaccharide lipid A E coli with laurate  (cytosol)
   Genes: EcolC_0084

7. LPS heptose kinase II  LPS core synthesis
   ATP + Heptosyl-phospho-heptosyl-heptosyl-kdo2-lipidA -> ADP + H+ + R1 inner core oligosaccharide lipid A E coli  (cytosol)
   Genes: EcolC_0084

8. Glucosyltransferase I LPS R1 core synthesis
   R1 glucosyl inner core oligosaccharide lipid A + UDPglucose -> R1 glucosyl glucosyl inner core oligosaccharide lipid A + H+ + UDP  (cytosol)
   Genes: EcolC_0086